MNXR151506: 3beta-Hydroxyandrost-5-en-17-one:NADP+ 3-oxidoreductase

Reaction: H(+) (MNXM1) + androst-4-ene-3,17-dione (MNXM730402) + NADPH (MNXM738702) = NADP(+) (MNXM5) + 3beta-hydroxyandrost-5-en-17-one (MNXM731293)
Mass and charge balanced.
EC numbers: 1.1.1; 1.1.1.145 (3beta-hydroxy-Delta(5)-steroid dehydrogenase); 5.3.3.1 (steroid Delta-isomerase)

The same reaction in each source database:
- SABIO-RK 1918: NADP+ + 3beta-Hydroxyandrost-5-en-17-one = H+ + NADPH + Androst-4-ene-3,17-dione
- ModelSEED rxn01339 (3beta-Hydroxyandrost-5-en-17-one:NADP+ 3-oxidoreductase): NADP + DHA = NADPH + H+ + Androstenedione
